MIBiG BGC0000849: SCB1, SCB2, SCB3

Organism: Streptomyces coelicolor A3(2) (NCBI taxon 100226)
Biosynthetic class: other, butyrolactone
Locus: AL645882.2, positions 6890528-6892237. Evidence linking the locus to the compound: Knock-out studies; Gene expression correlated with compound production
Annotation: completeness complete, quality questionable.

Compounds
- SCB1: C13H24O4, 244.1675 Da; SMILES CC(C)CCCC[C@@H](O)[C@H]1[C@H](CO)COC1=O; database ids npatlas:NPA010708
- SCB2: C13H24O4, 244.1675 Da; SMILES [H][C@]1([C@H](O)CCCCCCC)[C@H](CO)COC1=O; bioactivity: signalling; database ids npatlas:NPA06705
- SCB3: C14H26O4, 258.1831 Da; SMILES [H][C@]1([C@H](O)CCCCC(C)CC)[C@H](CO)COC1=O; bioactivity: signalling; database ids npatlas:NPA019584

Genes, in cluster order
- scbR (CAB60184.1): gamma-butyrolactone binding protein. role: regulation (shown by knock-out; activity assay)
- scbA (CAB60185.1): SCBs Biosynthesis Enzyme. role: precursor biosynthesis (shown by knock-out; activity assay); domains AfsA

References: PMID 12000953, PMID 8843436